Histidine Metabolism in Escherichia coli BL21(DE3)
Subsystem of iECD_1391, a genome-scale metabolic model of Escherichia coli BL21(DE3). It holds 10 reactions and 9 genes.

reaction | equation | compartment | EC | gene rule | PMID
Phosphoribosylpyrophosphate synthetase | ATP + Alpha-D-Ribose 5-phosphate <=> AMP + H+ + 5-Phospho-alpha-D-ribose 1-diphosphate | cytosol | 2.7.6.1 | prsA [ECD_01182] | -
ATP phosphoribosyltransferase | ATP + 5-Phospho-alpha-D-ribose 1-diphosphate => Diphosphate + 1-(5-Phosphoribosyl)-ATP | cytosol | 2.4.2.17 | hisG [ECD_01921] | -
Phosphoribosyl-ATP pyrophosphatase | H2O + 1-(5-Phosphoribosyl)-ATP => H+ + Diphosphate + 1-(5-Phosphoribosyl)-AMP | cytosol | 3.6.1.31 | hisI [ECD_01928] | -
Phosphoribosyl-AMP cyclohydrolase | H2O + 1-(5-Phosphoribosyl)-AMP => 1-(5-Phosphoribosyl)-5-[(5-phosphoribosylamino)methylideneamino]imidazole-4-carboxamide | cytosol | 3.5.4.19 | hisI [ECD_01928] | -
1-(5-phosphoribosyl)-5-[(5-phosphoribosylamino)methylideneamino)imidazole-4-carboxamide isomerase | 1-(5-Phosphoribosyl)-5-[(5-phosphoribosylamino)methylideneamino]imidazole-4-carboxamide <=> 5-[(5-phospho-1-deoxyribulos-1-ylamino)methylideneamino]-1-(5-phosphoribosyl)imidazole-4-carboxamide | cytosol | 5.3.1.16 | hisA [ECD_01926] | -
Imidazole-glycerol-3-phosphate synthase | L-Glutamine + 5-[(5-phospho-1-deoxyribulos-1-ylamino)methylideneamino]-1-(5-phosphoribosyl)imidazole-4-carboxamide => 5-Amino-1-(5-Phospho-D-ribosyl)imidazole-4-carboxamide + D-erythro-1-(Imidazol-4-yl)glycerol 3-phosphate + L-Glutamate + H+ | cytosol | 4.1.3.-, 2.4.2.- | hisH [ECD_01925] and hisF [ECD_01927] | -
Imidazoleglycerol-phosphate dehydratase | D-erythro-1-(Imidazol-4-yl)glycerol 3-phosphate => H2O + 3-(Imidazol-4-yl)-2-oxopropyl phosphate | cytosol | 4.2.1.19 | hisB [ECD_01924] | -
Histidinol-phosphate transaminase | L-Glutamate + 3-(Imidazol-4-yl)-2-oxopropyl phosphate => 2-Oxoglutarate + L-Histidinol phosphate | cytosol | 2.6.1.9 | hisC [ECD_01923] | -
Histidinol-phosphatase | H2O + L-Histidinol phosphate => L-Histidinol + Phosphate | cytosol | 3.1.3.15 | hisB [ECD_01924] | -
Histidinol dehydrogenase | H2O + L-Histidinol + 2 Nicotinamide adenine dinucleotide => 3 H+ + L-Histidine + 2 Nicotinamide adenine dinucleotide - reduced | cytosol | 1.1.1.23 | hisD [ECD_01922] | -